# FBXO5
Organism: Homo sapiens
Identifier: Q9UKT4
Protein name: F-box only protein 5

Regulation collected from pathway and interaction resources:
1. SKP1 (S-phase kinase-associated protein 1) inhibits FBXO5 [ACSN, HINT, HPRD, HuRI, IntAct, Lit-BM-17, SPIKE, Wang; PMID 11900249, 12648680, 15459660, 15703371, 16697054, 17884153, 18931676, 19270156, 19622404, 19686080, 19809470, 19847258, 10531035, 17380122, 33961781, 32296183, 27705803, 16189514]
2. BTRC (F-box/WD repeat-containing protein 1A) inhibits FBXO5 [ACSN, HINT, InnateDB, LMPID, SPIKE, Wang; PMID 11900249, 12648680, 15459660, 15703371, 16697054, 17884153, 18931676, 19270156, 19622404, 19686080, 19809470, 19847258, 12791266, 15469984, 33961781, 17875940]
3. CUL1 (Cullin-1) inhibits FBXO5 [ACSN, Wang; PMID 11900249, 12648680, 15459660, 15703371, 16697054, 17884153, 18931676, 19270156, 19622404, 19686080, 19809470, 19847258]
4. FBXW11 (F-box/WD repeat-containing protein 11) inhibits FBXO5 [ACSN, Wang; PMID 11900249, 12648680, 15459660, 15703371, 16697054, 17884153, 18931676, 19270156, 19622404, 19686080, 19809470, 19847258]
5. RBX1 (E3 ubiquitin-protein ligase RBX1) inhibits FBXO5 [ACSN, Wang; PMID 11900249, 12648680, 15459660, 15703371, 16697054, 17884153, 18931676, 19270156, 19622404, 19686080, 19809470, 19847258]
6. CDK1 (Cyclin-dependent kinase 1) inhibits (majority of sources) or activates FBXO5 [ACSN, SIGNOR, SPIKE, Wang; PMID 12124778, 15279786, 15917306, 17303408, 17660363, 18590585, 19652693, 7575488, 12791267, 17875940]
7. PLK1 (Serine/threonine-protein kinase PLK1) inhibits (majority of sources) or activates FBXO5 [ACSN, NCI-PID, PhosphoPoint, PhosphoSite, Reactome, SIGNOR, SPIKE, Wang, iPTMnet; PMID 18931676, 19270156, 19622404, 19686080, 15148369, 15469984, 16439210, 17875940, 17145710]
8. CCNB1 (G2/mitotic-specific cyclin-B1) activates FBXO5 [ACSN, Wang; PMID 12124778, 15279786, 15917306, 17303408, 17660363, 18590585, 19652693, 7575488]
9. E2F4 (Transcription factor E2F4) inhibits FBXO5 [ACSN, SPIKE; PMID 16135806, 18319725]
10. EVI5 (Ecotropic viral integration site 5 protein homolog) activates FBXO5 [HPRD, IntAct, SPIKE; PMID 16439210, 17875940]
11. BTRC+CUL1+SKP1 complex inhibits FBXO5 [SPIKE; PMID 16439210]
12. CUL1+FBXW7+RBX1+SKP1 complex inhibits FBXO5 [SPIKE; PMID 15678131]
13. PIN1 (Peptidyl-prolyl cis-trans isomerase NIMA-interacting 1) activates FBXO5 [SPIKE; PMID 17875940]
14. SRC (Proto-oncogene tyrosine-protein kinase Src) activates FBXO5 [PhosphoSite, SIGNOR, iPTMnet; PMID 20717963]
15. E2F4 (Transcription factor E2F4) induces transcription of FBXO5 [DoRothEA-A, ENCODE-proximal, ExTRI, HTRIdb, NTNU.Curated, PAZAR, ReMap, TFactS, DoRothEA confidence A; PMID 17531812, 18439978]
16. AR (Androgen receptor) regulates transcription of FBXO5 [HTRIdb; PMID 20610535]
17. E2F1 (Transcription factor E2F1) induces transcription of FBXO5 [ReMap, TFactS, DoRothEA confidence A; PMID 18439978]
18. STAT1 (Signal transducer and activator of transcription 1-alpha/beta) induces transcription of FBXO5 [DoRothEA-A, ORegAnno, PAZAR, DoRothEA confidence A; PMID 22951020]
19. Phosphorylation at Tyr142 by SRC [PhosphoSite, SIGNOR; PMID 20717963]
20. Phosphorylation at Ser145 by PLK1 [NCI-PID, PhosphoSite, Reactome; PMID 15148369, 15469984]
21. Phosphorylation at Ser149 by PLK1 [NCI-PID, PhosphoSite, Reactome; PMID 15148369, 15469984]

Intercellular roles and location: intracellular